Type: protein
Organism: Homo sapiens

Targets:
1. [this protein] up-regulates the activity of IGF2R by relocalization. PMID 9230071
2. [this protein] up-regulates the activity of M6PR by relocalization. PMID 9230071

Regulator: RABEPK
Identifier: Q7Z6M1
Protein name: Rab9 effector protein with kelch motifs